Identification of novel genes in aging osteoblasts using next-generation sequencing and bioinformatics
Identification of novel genes in aging osteoblasts using next-generation sequencing and bioinformatics. Yi-Jen Chen, et al. Oncotarget. 2017 Dec 26;8(69):113598-113613. PMC5768349, F7

Overlay canonical pathway of axon guidance signaling in network 1 from network analysis of the 22 candidate genes validated the prediction of EPHA5 and SEMA3A involvement in axon guidance pathway from KEGG pathway analysis.

Possible Homo sapiens genes, matched automatically to the figure's text: AJUBA, CP, EPHA5, PID1, EFNA1, ADAMTS12, SEMA3A, IL6, FGD4, PDK4, CD40, CD86, RAB3IP, UNK, TRAJ18, CELF2
